Caption: A summary of how loss-of- function variants can lead to autophagy. Calcium ions can enter into neuronal cell via Cav1.2, Cav1.4, Cavα2δ, Cav2.1, Cav2.2, Cav2.3, Cav3.1, Cav3.2 and Cav3.3. In normal physiology, some of the calcium ions go to the nucleus to initiate gene transcription, translation and protein synthesis essential for learning and memory, some go to mitochondria for ATP synthesis (essential for learning and memory) and some to the endoplasmic reticulum for storage. Calcium stored in the endoplasmic reticulum (ER) is used when there is minimal/no influx of calcium ions inside the cells. Autophagy occurs when there is metabolic stress such as low ATP and nutrient starvation. Low levels of calcium ions inside the neuronal cell being due to loss-of- function of calcium channels or due to depletion in ER can activate autophagy pathway. Low calcium entrance in the mitochondria will lead to low production of ATP which will activate the AMP-activated protein kinase (AMPK, a sensor of energy levels) and mTOR complex 1 (mTORC1) which in turn induce autophagy. Likewise, low calcium levels from the ER can activate calmodulin-dependent protein kinase kinase β (CaMKKβ) and then AMPK leading to autophagy. Dotted arrows signify low levels. Few red solid circles stand for low calcium ions levels
Paper: Calcium channelopathies and intellectual disability: a systematic review. Miriam Kessi, et al. Orphanet J Rare Dis. 2021;16:219. PMC8120735, F10
Pathway figure: Calcium channelopathies and intellectual disability: a systematic review
